# DTNB
Organism: Homo sapiens
Identifier: O60941
Protein name: Dystrobrevin beta

Regulation collected from pathway and interaction resources:
- PRKCA (Protein kinase C alpha type) acts on DTNB [PhosphoSite, iPTMnet; PMID 22978324]
- Signalling regulators without a cited paper, each acts on DTNB: PRKACA [PhosphoSite, iPTMnet]
- AR (Androgen receptor) regulates transcription of DTNB [HTRIdb; PMID 20610535]
- FOXP3 (Forkhead box protein P3) regulates transcription of DTNB [HTRIdb; PMID 20554955]
- Small molecules without a cited paper, each acts on DTNB: 49803313 [CancerDrugsDB]
- Phosphorylation at Thr11 by PRKACA [PhosphoSite]
- Phosphorylation at Thr69 by PRKCA [PhosphoSite]
- Phosphorylation at Thr179 by PRKCA [PhosphoSite]
- Phosphorylation at Thr212 by PRKCA [PhosphoSite]
- Phosphorylation at Thr424 by PRKACA [PhosphoSite]
- Binding partners, no direction known: ABI2 [HuRI, IntAct; PMID 25416956, 29892012, 31515488]; BEGAIN [HPRD, HuRI, SPIKE; PMID 16189514]; CCDC85B [HPRD, SPIKE; PMID 16189514]; CEP63 [HuRI, IntAct; PMID 21516116, 25416956, 31515488]; COG6 [HINT, HuRI; PMID 33961781]; DMD [HINT, HPRD, HuRI, IntAct, SPIKE; PMID 10545507, 16448387, 33961781, 9395493, 25416956, 31515488]; DTNBP1 [HINT, HPRD; PMID 16448387, 11316798]; GGA1 [HuRI, IntAct; PMID 25416956]; HMG20A [HINT, HPRD, HuRI, IntAct, SPIKE; PMID 20530487, 16189514, 25416956, 32296183]; INSYN1 [HINT, HuRI; PMID 33961781]; KIF5A [HPRD, Lit-BM-17; PMID 14600269]; NUP62 [HPRD, HuRI, IntAct, SPIKE; PMID 16189514, 25416956, 31515488]; PPFIA1 [HINT, IntAct; PMID 33961781, 25416956, 29892012, 31515488]; PPFIBP2 [HPRD, SPIKE; PMID 16189514]; PRTFDC1 [HPRD, SPIKE; PMID 16189514]; SNTG1 [HINT, HPRD; PMID 10747910, 33961781]; SNTG2 [HINT, HPRD, HuRI; PMID 10747910, 33961781]; SPZ1 [HuRI, IntAct; PMID 25416956, 31515488]; TRAF2 [HPRD, HuRI, IntAct, SPIKE; PMID 16189514, 25416956, 31515488, 16713569]; TSACC [HPRD, SPIKE; PMID 16189514, 17145710]; TXLNA [HuRI, IntAct; PMID 25416956, 31515488]; UTRN [HINT, HPRD, SPIKE; PMID 10545507, 33961781]; VCP [HuRI, IntAct; PMID 25416956, 31515488]

Intercellular roles and location: intracellular, plasma membrane